Candidate Homo sapiens genes, from OCR of the figure and alias matching: SIRT1, BAX, SIRT3, SKP2, PTEN, SIRT7, MDM2, SIRT6, SIRT2
Candidate Mus musculus genes, from OCR of the figure and alias matching: Sirt1, Bax, Sirt3, Skp2, Pten, Sirt7, Mdm2, Sirt6, Sirt2

Caption: The biological effects of the p53-Ac and p73-Ac deacetylation catalyzed by SIRTs and HDACs. ↑—upregulation, ↓—downregulation (A) BMRS1 disrupts the interaction between SIRT1 and DBC1, decreasing the p53-Ac level. (B) Phosphorylated DBC1 binds to SIRT1 that dissociates the SIRT1–p53 complex and simulates p53 acetylation leading to apoptosis. (C) BRG1 binds to SIRT1, which results in increased p53-Ac deacetylation and inhibits p53/p21-mediated cell senescence. (D) Downregulation of SIRT1 expression by specific inhibitors is associated with the upregulation of p53-Ac, which leads to the upregulation of proteins involved in apoptosis. (E) Repression of miR-34a/SIRT1/p53 feedback loop by HNF1A-AS1 leads to a decrease in p53-Ac and activation of the Wtn signaling pathway, which, in turn, enhances cancer progression. (F) SIRT1 is regulated by several miRNAs, leading to a change of the p53-Ac level and modulation of apoptosis. (G) The influence of SIRT3 on p53Ac deacetylation and p53 degradation by the proteasome. (H) SIRT6 deacetylates p53-Ac, which is ubiquitinated and degraded by the proteasome. (I) SIRT7 deacetylates p53-Ac, which leads to downregulation of Noxa and ultimately the inhibition of cell apoptosis. (J) SIRT1, SIRT2, and HDAC1 can deacetylate p73-Ac, leading to a decrease in apoptosis and increased cell proliferation and tumorigenicity.BMRS1—breast cancer metastasis suppressor 1; DBC1—breast cancer 1; BRG1—brahma-related gene-1; HNF1A-AS1—HNF1A-antisense 1 RNA1.
Paper: Deacetylation of Transcription Factors in Carcinogenesis. Marta Halasa, et al. Int J Mol Sci. 2021 Nov;22(21):11810. PMC8583941, F2
Pathway figure: Deacetylation of Transcription Factors in Carcinogenesis
